Organism: Homo sapiens
EC: 2.5.1.18
Copies in the complex: 2

Function:
Conjugation of reduced glutathione to a wide number of exogenous and endogenous hydrophobic electrophiles. Acts on 1,2-epoxy-3-(4-nitrophenoxy)propane, phenethylisothiocyanate 4-nitrobenzyl chloride and 4-nitrophenethyl bromide. Displays glutathione peroxidase activity with cumene hydroperoxide.

Reactions catalysed:
Aldophosphamide + Glutathione => 4-Glutathionyl cyclophosphamide + Water
NAPQI + Glutathione => Acetaminophen cystein + Water

Enzyme or complex: Glutathione S-transferase theta-1 (GSTT1, UniProt P30711)